NADH dehydrogenase [ubiquinone] iron-sulfur protein 6, mitochondrial (gene NDUFS6, UniProt O75380, HMDBP00191, locus 5p15.33); also called CI-13kD-A, Complex I-13kD-A, NADH-ubiquinone oxidoreductase 13 kDa-A subunit

Organism: Homo sapiens
Location: Peripheral membrane protein; Mitochondrion inner membrane; Matrix side
General function: Involved in electron carrier activity
Specific function: Accessory subunit of the mitochondrial membrane respiratory chain NADH dehydrogenase (Complex I), that is believed not to be involved in catalysis. Complex I functions in the transfer of electrons from NADH to the respiratory chain. The immediate electron acceptor for the enzyme is believed to be ubiquinone
Domains: zf-CHCC (PF10276)

Associated metabolites
Fe2+; NADH; Sulfide; NAD; FAD; QH2; Ubiquinone-1; Ubiquinone-2

References
PMID 15489334, PMID 12611891, PMID 9647766